Compound: 2-(S-Glutathionyl)acetyl chloride
KEGG compound C14865

Properties:
* Formula: C12H18ClN3O7S
* Exact mass: 383.0554
* Mol weight: 383.81

Reactions:
* 1,1-Dichloroethylene epoxide + Glutathione <=> 2-(S-Glutathionyl)acetyl chloride + Hydrochloric acid (R07092, EC 2.5.1.18)
* 2-(S-Glutathionyl)acetyl chloride + Glutathione <=> 2-(S-Glutathionyl)acetyl glutathione + Hydrochloric acid (R07094, EC 2.5.1.18)
* 2-(S-Glutathionyl)acetyl chloride + H2O <=> 2-S-Glutathionyl acetate (R07097)

Pathways:
* Metabolism of xenobiotics by cytochrome P450 (map00980)

Cross-references:
* PubChem: 17395863
* ChEBI: 34253
* NIKKAJI: J2.789.620K
